Reaction: UDP (MNXM1102128) + H(+) (MNXM1) + N-acetyl-alpha-D-muramate 1-phosphate (MNXM63569) = UDP-N-acetyl-alpha-D-muramate (MNXM1107410) + phosphate (MNXM9)
Mass and charge balanced.
Compounds:
- UDP (MNXM1102128; chebi:58223), C9H11N2O12P2, charge -3, SMILES O=C1C=CN([C@@H]2O[C@H](COP(=O)([O-])OP(=O)([O-])[O-])[C@@H](O)[C@H]2O)C(=O)N1
- H(+) (MNXM1; mnx:PROTON), H, charge 1, SMILES [H+]
- N-acetyl-alpha-D-muramate 1-phosphate (MNXM63569; chebi:137594), C11H17NO11P, charge -3, SMILES CC(=O)N[C@H]1[C@@H](OP(=O)([O-])[O-])O[C@H](CO)[C@@H](O)[C@@H]1O[C@H](C)C(=O)[O-]
- UDP-N-acetyl-alpha-D-muramate (MNXM1107410; chebi:70757), C20H28N3O19P2, charge -3, SMILES CC(=O)N[C@H]1[C@@H](OP(=O)([O-])OP(=O)([O-])OC[C@H]2O[C@@H](N3C=CC(=O)NC3=O)[C@H](O)[C@@H]2O)O[C@H](CO)[C@@H](O)[C@@H]1O[C@H](C)C(=O)[O-]
- phosphate (MNXM9; chebi:43474), HO4P, charge -2, SMILES [H]OP(=O)([O-])[O-]

The same reaction in each source database:
- MetaCyc: UDP + N-acetyl-alpha-D-muramate 1-phosphate + H+ => UDP-N-acetyl-alpha-D-muramate + phosphate
- Rhea: N-acetyl-alpha-D-muramate 1-phosphate + UDP + H(+) = UDP-N-acetyl-alpha-D-muramate + phosphate
- ModelSEED: UDP + N-acetylmuramic acid-1-phosphate = Phosphate + UDP-MurNAc

Names: N-acetyl-alpha-D-muramate 1-phosphate uridylyltransferase
EC numbers: 2.7.7.99 (N-acetyl-alpha-D-muramate 1-phosphate uridylyltransferase)
Source identifiers: MetaCyc RXN-18661, Rhea 53716, ModelSEED rxn45052
MetaNetX MNXR170124
